Organism: Dictyostelium discoideum (Social amoeba)

Member: Probable pyridoxal 5'-phosphate synthase subunit pdx1, gene pdx1, UniProt Q54J47, EC 4.3.3.6
  aldehydo-D-ribose 5-phosphate + D-glyceraldehyde 3-phosphate + L-glutamine = pyridoxal 5'-phosphate + L-glutamate + phosphate + 3 H2O + H(+) [RHEA:31507]
  Function: Catalyzes the formation of pyridoxal 5'-phosphate from ribose 5-phosphate (RBP), glyceraldehyde 3-phosphate (G3P) and ammonia. The ammonia is provided by pdx2. Can also use ribulose 5-phosphate and dihydroxyacetone phosphate as substrates, resulting from enzyme-catalyzed isomerization of RBP and G3P, respectively.
Member: Probable pyridoxal 5'-phosphate synthase subunit pdx2, gene pdx2, UniProt Q54J48, EC 4.3.3.6, 3.5.1.2
  aldehydo-D-ribose 5-phosphate + D-glyceraldehyde 3-phosphate + L-glutamine = pyridoxal 5'-phosphate + L-glutamate + phosphate + 3 H2O + H(+) [RHEA:31507]
  L-glutamine + H2O = L-glutamate + NH4(+) [RHEA:15889]
  Evidence for the pathway: by similarity

Pathway: pyridoxal 5'-phosphate biosynthesis (cofactor biosynthesis) in Dictyostelium discoideum (Social amoeba).
